PRPS1L1 (Homo sapiens): relations recorded in PathBank
Pathway Commons derived these pairs by rule from the database's reactions. Any PMIDs belong to those reactions, and may not test the pair.

PRPS1L1 catalyses a step that follows the step catalysed by AARS1; AARS2; ACSS1; ACSS2; ACSS3; ASNS; ASS1; CARS1; DARS1; EARS2; ENPP1; EPRS1; FARSA; FARSB; GARS1; HARS1; HARS2; IARS1; ITPK1; KARS1; LARS1; MARS1; NADSYN1; NAMPT; NARS1.
PRPS1L1 catalyses a step that follows the step catalysed by NMNAT2; NUDT12; PIK3CA; PKLR; QARS1; QPRT; RARS1; RARS2; SARS1; SEPHS2; TARS1; TPK1; VARS1; WARS1; WARS2; YARS1.
PRPS1L1 catalyses a step that precedes the step catalysed by ACACA; ACSS1; ACSS2; ACSS3; ASNS; DARS1; ENPP1; EPRS1; GCK; GCLC; GCLM; MARS1; MAT2A; MAT2B; NADK; NADSYN1; NAMPT [PMID 4328836, 8289818, 16783377]; NARS1; PKLR; SEPHS2.